DDIAS: pathway-derived functional interactions
Reactome functional interaction network. Organism: Homo sapiens.

DDIAS is acted on by [expression control] EP300.